Organism: Staphylococcus aureus subsp. aureus USA300_TCH1516
Source: Abasy Atlas

Targets (4):
- USA300HOU_2665, ica operon transcriptional regulator R
- USA300HOU_0792, thioredoxin-disulfide reductase
- Sauraur_010100014807, Ica operon transcriptional regulator R
- Sauraur_010100004627, thioredoxin-disulfide reductase

Regulon: USA300HOU_0955 regulon
